A Putative Gene Cluster from a Lyngbya wollei Bloom that Encodes Paralytic Shellfish Toxin Biosynthesis
A Putative Gene Cluster from a Lyngbya wollei Bloom that Encodes Paralytic Shellfish Toxin Biosynthesis. Troco K. Mihali, et al. PLoS One. 2011;6(2):e14657. PMC3037375, F4

The gray shaded area highlights the steps that are unique to L. wollei.
